Caption: Progestins diffuse through the plasma membrane and bind PR causing rapid SUMOylation on Lys388 on a subset of receptors resulting in transcriptional repression at many cancer relevant genes. Persistent MAPK (or CDK2) pathway activation (e.g. EGF treatment) results in efficient PR Ser294 phosphorylation, inhibition of PR SUMOylation, and transcriptional activation. Phosphorylated PR is highly ubiquitinated and rapidly degraded by the 26S proteasome; whereas, SUMOylated PR is highly stable with a longer half-life.
Paper: Tracking Progesterone Receptor-Mediated Actions in Breast Cancer. Todd P. Knutson, et al. Pharmacol Ther. ;142(1):114-125. PMC3943696, F1
Pathway figure: Tracking Progesterone Receptor-Mediated Actions in Breast Cancer
